Drug group: Noradrenergic and specific serotonergic antidepressant (NaSSA)
KEGG drug group DG03077

Class
- Neuropsychiatric agent

Members
- D08216  Mianserin (INN)
- Mirtazapine
- D00563  Mirtazapine (JAN/USP/INN)  <JP/US>
- D11056  Mirtazapine hydrate (JAN)
- Setiptiline
- D08511  Setiptiline (INN)
- D02034  Setiptiline maleate (JAN)  <JP>
- D02972  Aptazapine maleate (USAN)
- D04055  Esmirtazapine maleate (USAN)
